A KEGG ortholog group

[Functional classification]
* KEGG Orthology (KO) > Brite Hierarchies > Protein families: genetic information processing > Membrane trafficking
* Membrane trafficking > Endocytosis > Clathrin-mediated endocytosis > Other core components

The ortholog described above: actin cytoskeleton-regulatory complex protein END3
KEGG ortholog K20048
Symbol: END3

[Genes in model organisms]
* Saccharomyces cerevisiae (budding yeast): END3
* Schizosaccharomyces pombe (fission yeast): end3

[References]
* Tang HY et al. Pan1p, End3p, and S1a1p, three yeast proteins required for normal cortical actin cytoskeleton organization, associate with each other and play essential roles in cell wall morphogenesis. Mol Cell Biol 20:12-25 (2000) doi:10.1128/MCB.20.1.12-25.2000
